Pathway figure: Action of branch‐chained amino acids (BCAAs)
Paper: Branched‐chain amino acids differently modulate catabolic and anabolic states in mammals: a pharmacological point of view. Francesco Bifari, et al. Br J Pharmacol. 2017 Jun;174(11):1366-1377. PMC5429325, Figure 1
Possible Homo sapiens genes, matched automatically to the figure's text: MTOR, SIRT1, POMC

Caption: Mechanisms of action of branch‐chained amino acids (BCAAs). As energy substrate (orange box) BCAAs can be directed either to oxidation (through AMPK signalling in catabolic conditions) or to protein synthesis (through mTOR signalling in anabolic conditions). BCAAs act as nutrient signals to specific nutrient‐sensing systems (purple box). In particular, they may interact mostly with the general amino acid control non‐derepressible 2 (GCN2) pathway, specific leucyl‐tRNA synthetase and Sestrin2. Leucine inhibits the Sestrin2‐GATOR2 interaction and allows GATOR2 to activate mTOR signalling. BCAAs function also as nutrient modulators (blue box), by fine‐tuning the secretion of nutrient‐related hormones, such as leptin, adiponectin, GLP‐1 and pro‐opiomelanocortin (POMC). BCAAs increase the expression of PGC‐1α and sirtuin 1(Sirt1), thus promoting mitochondrial biogenesis (green box), partly through eNOS activity.
